Reaction: acetyl-CoA + 2-(5-methylsulfanyl)oxopentanoate + H2O = H(+) + 2-(3-methylsulfanyl)propylmalate + CoA
Mass and charge balanced.
Compounds:
- acetyl-CoA (MNXM1104266; chebi:57288), C23H34N7O17P3S, charge -4, SMILES CC(=O)SCCNC(=O)CCNC(=O)[C@H](O)C(C)(C)COP(=O)([O-])OP(=O)([O-])OC[C@H]1O[C@@H](N2C=NC3=C2N=CN=C3N)[C@H](O)[C@@H]1OP(=O)([O-])[O-]
- 2-(5-methylsulfanyl)oxopentanoate (MNXM2791; chebi:58815), C6H9O3S, charge -1, SMILES CSCCCC(=O)C(=O)[O-]
- H2O (WATER; mnx:WATER), H2O, charge 0, SMILES [H]O[H]
- H(+) (MNXM1; mnx:PROTON), H, charge 1, SMILES [H+]
- 2-(3-methylsulfanyl)propylmalate (MNXM3443; chebi:58817), C8H12O5S, charge -2, SMILES CSCCCC(O)(CC(=O)[O-])C(=O)[O-]
- CoA (MNXM727276; chebi:57287), C21H32N7O16P3S, charge -4, SMILES CC(C)(COP(=O)([O-])OP(=O)([O-])OC[C@H]1O[C@@H](N2C=NC3=C2N=CN=C3N)[C@H](O)[C@@H]1OP(=O)([O-])[O-])[C@@H](O)C(=O)NCCC(=O)NCCS

The same reaction in each source database:
- KEGG: 2-Oxo-5-methylthiopentanoic acid + Acetyl-CoA + H2O <=> 2-(3'-Methylthio)propylmalic acid + CoA
- MetaCyc: 5-(methylsulfanyl)-2-oxopentanoate + acetyl-CoA + H2O => H+ + 2-[(3'-methylsulfanyl)propyl]malate + coenzyme A
- Rhea: 2-(5-methylsulfanyl)oxopentanoate + acetyl-CoA + H2O = 2-(3-methylsulfanyl)propylmalate + CoA + H(+)
- ModelSEED: H2O + Acetyl-CoA + 2-Oxo-5-methylthiopentanoic acid = CoA + H+ + 2-(3'-Methylthio)propylmalate

Names: acetyl-CoA:5-methylthio-2-oxopentanoate C-acetyltransferase (thioester-hydrolysing, carboxymethyl-forming); R08623; acetyl-CoA:5-methylthio-2-oxopentanoate C-acetyltransferase(thioester-hydrolysing, carboxymethyl-forming); RXNQT-4163.d; methylthioalkylmalate synthase
EC numbers: 2.3.3.-; 2.3.3.17 (methylthioalkylmalate synthase)
Source identifiers: KEGG R08623, MetaCyc RXNQT-4163, Rhea 25605, ModelSEED rxn14183, ModelSEED rxn27013
MetaNetX MNXR112143
